Candidate Homo sapiens genes, from OCR of the figure and alias matching: ESR1, FTCDNL1, STK10, PPARD, TCEA1, ESR2

Caption: Pathway analysis. Merged IPA network analysis of ES-2 and TOV-112D profiled microarray samples.
Paper: Expression and Functional Pathway Analysis of Nuclear Receptor NR2F2 in Ovarian Cancer. Shannon M. Hawkins, et al. J Clin Endocrinol Metab. 2013 Jul;98(7):E1152-E1162. PMC3701283, F6
Pathway figure: Pathway analysis
